Reaction: 2-hydroxyethane-1-sulfonate + 2 Cytochrome c3 = 2 H(+) + sulfoacetaldehyde + 2 Cytochrome c2
Mass and charge balanced.
Compounds:
- 2-hydroxyethane-1-sulfonate (MNXM1630; chebi:61904), C2H5O4S, charge -1, SMILES O=S(=O)([O-])CCO
- Cytochrome c3 (MNXM731953; seedM:cpd00109), C42H42FeN8O8S2*4, charge -1, SMILES [*]NC(=O)[C@H](CSC(C)C1=C(C)C2=N/C1=C\C1=C(C)C(CCC(=O)[O-])=C3/C=C4\N=C(/C=C5/C(C)=C(C(C)SC[C@H](NC([*])=O)C(=O)N[*])/C(=C/2)N5[Fe+]N13)C(C)=C4CCC(=O)[O-])NC([*])=O
- H(+) (MNXM1; mnx:PROTON), H, charge 1, SMILES [H+]
- sulfoacetaldehyde (MNXM434; chebi:58246), C2H3O4S, charge -1, SMILES O=CCS(=O)(=O)[O-]
- Cytochrome c2 (MNXM731962; seedM:cpd00110), C42H42FeN8O8S2*4, charge -2, SMILES [*]NC(=O)[C@H](CSC(C)C1=C(C)C2=N/C1=C\C1=C(C)C(CCC(=O)[O-])=C3/C=C4\N=C(/C=C5/C(C)=C(C(C)SC[C@H](NC([*])=O)C(=O)N[*])/C(=C/2)N5[Fe]N13)C(C)=C4CCC(=O)[O-])NC([*])=O

The same reaction in each source database:
- ModelSEED: 2 Cytochrome c3+ + Isethionate = 2 H+ + 2 Cytochrome c2+ + Sulfoacetaldehyde

Names: isethionate:ferricytochrome-c oxidoreductase; R06981
EC numbers: 1.1.2.-
Source identifiers: ModelSEED rxn04790
MetaNetX MNXR151891
